Pathway figure: Targeting natural products against SARS-CoV-2
Paper: Targeting natural products against SARS-CoV-2. Ahmed Al-Harrasi, et al. Environ Sci Pollut Res Int. 2022;29(28):42404-42432. PMC8972763, F7

Caption: Peppermints are the primary pathway of synthesis, some common enzymes are used in synthesis as follows, (1) Limonene synthetase (2) (OPP) groups of diphosphate (3) Cis-isopulegone isomerase (4) Pulegone reductase (5) Cytochrome 450
